Left side:
- L-lysyl-L-alanine [Lys-Ala(1+)] (outside): CHEBI:229954; formula C9H20N3O3, charge 1; SMILES C[C@H](NC(=O)[C@@H]([NH3+])CCCC[NH3+])C(=O)[O-]
Right side:
- L-lysyl-L-alanine [Lys-Ala(1+)] (inside): CHEBI:229954; formula C9H20N3O3, charge 1; SMILES C[C@H](NC(=O)[C@@H]([NH3+])CCCC[NH3+])C(=O)[O-]
Reaction SMILES (left to right): C[C@H](NC(=O)[C@@H]([NH3+])CCCC[NH3+])C(=O)[O-]>>C[C@H](NC(=O)[C@@H]([NH3+])CCCC[NH3+])C(=O)[O-]
Status: approved, transport across a membrane, chemically balanced.

Enzymes curated in Swiss-Prot (6 proteins, 6 organisms):
- Homo sapiens (Human): MFSD1, Lysosomal dipeptide transporter MFSD1 (Q9H3U5; experimental; PMID:38507452)
- Bos taurus (Bovine): MFSD1, Lysosomal dipeptide transporter MFSD1 (Q1JQC1; by similarity)
- Danio rerio (Zebrafish) (Brachydanio rerio): mfsd1, Lysosomal dipeptide transporter MFSD1 (Q32LQ6; by similarity)
- Gallus gallus (Chicken): MFSD1, Lysosomal dipeptide transporter MFSD1 (Q5ZIT9; by similarity)
- Mus musculus (Mouse): Mfsd1, Lysosomal dipeptide transporter MFSD1 (Q9DC37; by similarity)
- Pongo abelii (Sumatran orangutan) (Pongo pygmaeus abelii): MFSD1, Lysosomal dipeptide transporter MFSD1 (Q5R8G5; by similarity)

Literature: PMID:38507452

These participants make up RHEA:79399: L-lysyl-L-alanine(out) = L-lysyl-L-alanine(in)
Specific form of: L-lysyl-L-alpha-amino acid(out) = L-lysyl-L-alpha-amino acid(in) (RHEA:79387)
